Dendroaspis natriuretic peptide
Rattus norvegicus, Comparative Toxicogenomics Database, MeSH C075597

Dendroaspis natriuretic peptide results in decreased expression of protein:
- Bcl2, Birc2, Birc3 (PMID 15803858)

Dendroaspis natriuretic peptide results in increased expression of protein:
- Bax (PMID 15803858)

Dendroaspis natriuretic peptide results in increased activity of protein:
- Casp3 (PMID 15803858)

Dendroaspis natriuretic peptide affects the localization of protein:
- Cycs (PMID 15803858)
